MNXR199017: 3-epihydroxy-2'-deoxymugineic acid,2-oxoglutarate:oxygen oxidoreductase (2-hydroxylating)

Reaction: 2-oxoglutarate + 3-epihydroxy-2'-deoxymugineate + O2 = CO2 + succinate + 3-epihydroxymugineate
Mass and charge balanced.
Compounds:
- 2-oxoglutarate (MNXM1368744; chebi:16810), C5H4O5, charge -2, SMILES O=C([O-])CCC(=O)C(=O)[O-]
- 3-epihydroxy-2'-deoxymugineate (MNXM4329; chebi:58684), C12H18N2O8, charge -2, SMILES O=C([O-])[C@H](CCN1C[C@H](O)[C@H]1C(=O)[O-])[NH2+]CC[C@H](O)C(=O)[O-]
- O2 (MNXM735438; chebi:15379), O2, charge 0, SMILES O=O
- CO2 (MNXM13; chebi:16526), CO2, charge 0, SMILES O=C=O
- succinate (MNXM25; chebi:30031), C4H4O4, charge -2, SMILES O=C([O-])CCC(=O)[O-]
- 3-epihydroxymugineate (MNXM4330; chebi:58488), C12H18N2O9, charge -2, SMILES O=C([O-])[C@@H]([NH2+]CC[C@H](O)C(=O)[O-])[C@@H](O)CN1C[C@H](O)[C@H]1C(=O)[O-]
EC numbers: 1.14.11.24 (2'-deoxymugineic-acid 2'-dioxygenase)

The same reaction in each source database:
- KEGG R12826 (3-epihydroxy-2'-deoxymugineic acid,2-oxoglutarate:oxygen oxidoreductase (2-hydroxylating)): 3-Epihydroxy-2'-deoxymugineic acid + 2-Oxoglutarate + Oxygen <=> 3-Epihydroxymugineic acid + Succinate + CO2
